MNXR113046: acetyl-CoA:(3Z)-hex-3-en-1-ol acetyltransferase

Reaction: acetyl-CoA (MNXM1104266) + (3Z)-hex-3-en-1-ol (MNXM1108072) = (3Z)-hex-3-en-1-yl acetate (MNXM1107395) + CoA (MNXM727276)
Mass and charge balanced.
EC numbers: 2.3.1.195 ((Z)-3-hexen-1-ol acetyltransferase)

The same reaction in each source database:
- KEGG R09631 (acetyl-CoA:(3Z)-hex-3-en-1-ol acetyltransferase): Acetyl-CoA + 3-Hexenol <=> (3Z)-Hex-3-en-1-yl acetate + CoA
- MetaCyc RXN-11852: acetyl-CoA + (3Z)-hex-3-en-1-ol => (3Z)-hex-3-en-1-yl acetate + coenzyme A
- Rhea 28254: (3Z)-hex-3-en-1-ol + acetyl-CoA = (3Z)-hex-3-en-1-yl acetate + CoA
- SABIO-RK 14832: Acetyl-CoA + Leaf alcohol = Coenzyme A + (Z)-3-Hexen-1-ol acetate
- ModelSEED rxn16473 (acetyl-CoA:(3Z)-hex-3-en-1-ol acetyltransferase; (Z)-3-hexen-1-ol acetyltransferase; At3g03480; CHAT; R09631): Acetyl-CoA + 3-Hexenol = CoA + (Z)-3-Hexen-1-ol acetate
